Hidden Enemy Within: Non-canonical Peptides in Virus-Induced Autoimmunity
The Hidden Enemy Within: Non-canonical Peptides in Virus-Induced Autoimmunity. Manivel Lodha, et al. Front Microbiol. 2022;13:840911. PMC8866975, F1

Role of non-canonical translation in virus-induced autoimmunity. (A) Proteins synthesized from canonical open reading frames (ORFs) are degraded via the proteasomal degradation pathway. The peptides produced thereof localize to the endoplasmic reticulum (ER) via TAP and are loaded on MHC-I molecules. The presented complexes however, fail to activate autoreactive T-cells as T cells against a majority of self-peptides are eliminated during the selection process in the thymus. (B) During viral infection, stress responses alter the translational machinery to synthesize novel proteins/polypeptides from both viral and cellular non-canonical ORFs, initiating at non-canonical AUG (nAUG) or other codons (e.g., CUG). These novel proteins are highly unstable and are preferentially degraded via several mechanisms including both proteasomal independent and dependent mechanisms, cytoplasmic endopeptidases and peptides formed through endo-lysosomal digestion of infected cells. The novel cryptic peptides, previously invisible to the immune system can now activate specific T-cell clones triggering an autoimmune-like response (Created using biorender.com).
